RPB11 (SGD:S000005365)
Organism: Saccharomyces cerevisiae S288C
Type: Gene Ontology causal activity model

Annotated activities:
- RPB11 acts in transcription by RNA polymerase II [mutant phenotype: PMID 17179178]
- RPB11 acts in termination of RNA polymerase II transcription [mutant phenotype: PMID 16537912]
Other statements:
- RPB11 (contributes to DNA-directed RNA polymerase activity) [direct assay: PMID 8288647]
- RPB11 (contributes to RNA-directed RNA polymerase activity) [direct assay: PMID 18004386]
- RPB11 (part of RNA polymerase II, core complex) [direct assay: PMID 1331084]